Equation: uridine(47) in tRNA(Phe) + S-adenosyl-L-methionine = 3-[(3S)-3-amino-3-carboxypropyl]uridine(47) in tRNA(Phe) + S-methyl-5'-thioadenosine + H(+)
Left side:
- uridine(47) in tRNA(Phe): GENERIC:10427; reactive part UMP residue (CHEBI:65315, position 47)
- S-adenosyl-L-methionine [S-adenosyl-L-methionine zwitterion]: CHEBI:59789; formula C15H23N6O5S, charge 1; SMILES C[S+](CC[C@H]([NH3+])C(=O)[O-])C[C@H]1O[C@@H](n2cnc3c(N)ncnc32)[C@H](O)[C@@H]1O
Right side:
- 3-[(3S)-3-amino-3-carboxypropyl]uridine(47) in tRNA(Phe): GENERIC:10428; reactive part 3-[(3S)-3-amino-3-carboxypropyl]-uridine 5'-phosphate residue (CHEBI:82930, position 47)
- S-methyl-5'-thioadenosine [5'-S-methyl-5'-thioadenosine]: CHEBI:17509; formula C11H15N5O3S, charge 0; SMILES CSC[C@H]1O[C@@H](n2cnc3c(N)ncnc32)[C@H](O)[C@@H]1O
- H(+) [hydron]: CHEBI:15378; formula H, charge 1; SMILES [H+]
Reaction SMILES (left to right): *O[C@H]1[C@@H](O)[C@H](N2C=CC(=O)NC2=O)O[C@@H]1COP(*)(=O)[O-].C[S+](CC[C@H]([NH3+])C(=O)[O-])C[C@H]1O[C@@H](N2C=NC3=C2N=CN=C3N)[C@H](O)[C@@H]1O>>*O[C@H]1[C@@H](O)[C@H](N2C=CC(=O)N(CC[C@H]([NH3+])C(=O)[O-])C2=O)O[C@@H]1COP(*)(=O)[O-].CSC[C@H]1O[C@@H](N2C=NC3=C2N=CN=C3N)[C@H](O)[C@@H]1O.[H+]
Status: approved, chemically balanced.
Specific form of: a uridine in tRNA + S-adenosyl-L-methionine = a 3-[(3S)-3-amino-3-carboxypropyl]uridine in tRNA + S-methyl-5'-thioadenosine + H(+) (RHEA:62432)

Enzymes curated in Swiss-Prot (1 proteins, 1 organisms):
- Escherichia coli (strain K12): tapT (Q47319; physiological direction left-to-right; experimental; PMID:4597321)

Literature: PMID:4597321

Enzyme classification: EC 2.5.1.25, tRNA-uridine aminocarboxypropyltransferase
Gene Ontology function: GO:0016432 tRNA-uridine aminocarboxypropyltransferase activity
Cross-references: EcoCyc 2.5.1.25-RXN; MetaCyc 2.5.1.25-RXN
Rhea entry RHEA:12300.
